Regulated entity: S100A10
Type: protein
Organism: Homo sapiens
Identifier: P60903
Protein name: Protein S100-A10

Curated causal relations that act on it:
1. IFNG (Interferon gamma) increases the expression of S100A10 by transcriptional regulation (indirect).
  Evidence (PMID 12645529; Homo sapiens, HeLa cell, BEAS-2B cell): The effect of interferon (IFN)-gamma on p11 expression was studied in two human epithelial cell lines (BEAS-2B and HeLa). Treatment with IFN-gamma resulted in increased steady-state levels of p11 mRNA and protein expression, with a time-dependent and dose-dependent effect.
2. STAT1 (Signal transducer and activator of transcription 1-alpha/beta) increases the expression of S100A10 by transcriptional regulation (indirect).
  Evidence (PMID 12645529; Homo sapiens, HeLa cell, BEAS-2B cell): IFN-gamma induced a rapid tyrosine phosphorylation and nuclear translocation of STAT1 protein, which is involved in the binding to the GAS-2 site in the p11 promoter by EMSA analysis. These data suggest that IFN-gamma-induced p11 expression is mediated through the binding of STAT1 to GAS sites in the p11 promoter.